Pathway: XMP biosynthesis via salvage pathway
Organism: Bifidobacterium animalis subsp. lactis (strain AD011)

Class: Purine metabolism

Sub-pathway: XMP from xanthine
Step 1 of 1: Xanthine phosphoribosyltransferase, gene xpt (BLA_1460), UniProt B8DUR4, EC 2.4.2.22
  XMP + diphosphate = xanthine + 5-phospho-alpha-D-ribose 1-diphosphate [RHEA:10800]
  Location: Cytoplasm
  Evidence for the pathway: by sequence model
